Automatic matches of the figure's words to Homo sapiens gene names (unchecked): MTOR, BCL2, ATG12, ATG10, ATG5, ATG7, LAMP2, LAMP1, STX17, WIPI1, ATG3, NBR1, BECN1

Caption: The autophagy-A highly conservative cascaded regulatory mechanism upholds the intracellular homeostasis of the biological system. Five steps are involved in the autophagy signaling cascades: 1. Nucleation of the phagophore; 2. expansion of the phagophore; 3. formation of the autophagosome; 4. fusion of the autophagosome–lysosome; and 5. degradation and efflux of the cargos are illustrated in the pathway. Using a build tool in the pathway developer of IPA (Ingenuity Pathway Analysis), the Autophagy–Canonical pathway was developed.
Paper: Autophagy Intertwines with Different Diseases—Recent Strategies for Therapeutic Approaches. Janani Ramesh, et al. Diseases. 2019 Mar;7(1):15. PMC6473623, Figure 1
Pathway figure: Autophagy-A highly conservative cascaded regulatory mechanism upholds the intracellular homeostasis of the biological system
